ellagic acid degradation to urolithins (MetaCyc pathway; reactions matched in BKMS-react)

- no enzyme assigned: ellagate + H2O = 3,4,8,9,10-pentahydroxy-6-oxobenzo[c]chromene-1-carboxylate + H+
   note: natural substrates
   ids: MetaCyc RXN-19212
- no enzyme assigned: urolithin M5 + reduced two electron carrier = urolithin M6 + H2O + oxidized electron carrier
   note: natural substrates, generic
   ids: MetaCyc RXN-19214
- no enzyme assigned: urolithin M6 + reduced two electron carrier = urolithin C + H2O + oxidized electron carrier
   note: natural substrates, generic
   ids: MetaCyc RXN-19215
- no enzyme assigned: urolithin C + reduced two electron carrier = isourolithin A + H2O + oxidized electron carrier
   note: natural substrates, generic
   ids: MetaCyc RXN-19216
- no enzyme assigned: urolithin C + reduced two electron carrier = urolithin A + H2O + oxidized electron carrier
   note: natural substrates, generic
   ids: MetaCyc RXN-19217
- no enzyme assigned: isourolithin A + reduced two electron carrier = urolithin B + H2O + oxidized electron carrier
   note: natural substrates, generic
   ids: MetaCyc RXN-19218
- no enzyme assigned: urolithin A + reduced two electron carrier = urolithin B + H2O + oxidized electron carrier
   note: natural substrates, generic
   ids: MetaCyc RXN-19224
- no enzyme assigned: 3,4,8,9,10-pentahydroxy-6-oxobenzo[c]chromene-1-carboxylate + H+ = urolithin M5 + CO2
   note: natural substrates
   ids: MetaCyc RXN-19213
Gene names in square brackets are Swiss-Prot proteins with that EC number.